Subunit: FUZ
Organism: Homo sapiens

Complexes listed under this subunit:
- FUZ, INTU [PDB; PDB:9rs8]
- FUZ, RAB23, INTU [PDB; PDB:9rs9]
- CPLANE complex: WDPCP, FUZ, INTU [ComplexPortal, PDB; PMID 14755292, 27158779; PDB:7q3d]